Causes and Consequences of Replication Stress
Causes and Consequences of Replication Stress. Michelle K. Zeman, et al. Nat Cell Biol. ;16(1):2-9. PMC4354890, F1

(a) The ATR-mediated replication stress response. ATR and its obligate binding partner ATRIP are activated by a primer-template junction at the stalled replication fork, where ATR initiates a signaling cascade primarily mediated by the effector kinase Chk1. This response promotes fork stabilization and restart, while preventing progression through the cell cycle until replication is completed.(b) Mechanisms for the restart / rescue of stalled forks. Replication forks stalled at DNA lesions (shown here on the leading strand, red star) and stabilized by the ATR pathway can restart replication by firing dormant origins, repriming replication, reversing the stalled fork or activating the DNA damage tolerance pathways. Key intermediates in these restart pathways are illustrated.(c) Mechanisms of fork collapse. If stalled forks are not stabilized, or persist for extended periods of time, replication forks will collapse, preventing replication restart. The mechanism by which a replication fork collapses is still ambiguous, and several possibilities are presented here, including dissociation of replisome components, nuclease digestion of a reversed or stalled fork (middle panels) or replication run-off.

Possible Homo sapiens genes, matched automatically to the figure's text: ATRIP, ATR, MCM4, MCM7, MCM6, MCM5, MCM3, MCM2, DDT, PCNA
